Relations of Homo sapiens SFTPB in Comparative Toxicogenomics Database, through Pathway Commons
Gene-to-gene relations here were derived automatically, often by joining two papers through a shared chemical. They need not mean that one gene acts on the other.

SFTPB has its expression controlled by JUN [PMID 35689653].
SFTPB is affected by 17beta-estradiol [PMID 21398497]; 3-isobutyl-1-methyl-7H-xanthine [PMID 16997883]; 8-Br-cAMP [PMID 16997883]; CGP 52608 [PMID 28238834]; Didecyldimethylammonium [PMID 32763356]; L-ascorbic acid [PMID 15083329, 16490937, 16863852]; Manganese [PMID 17175027]; N-acetyl-L-cysteine [PMID 35689653]; Resveratrol [PMID 23224687, 23557933]; S-(1,2-dichlorovinyl)-L-cysteine [PMID 35811015]; Vitamin D metabolite [PMID 21398497]; Vitamin E [PMID 16490937]; all-trans-retinol [PMID 11588001, 16490937]; anthra[1,9-cd]pyrazol-6(2H)-one [PMID 35689653]; aristolochic acid A [PMID 33212167]; benzo[a]pyrene [PMID 27901495]; bisphenol A [PMID 31601247]; cadmium atom [PMID 35301059]; calcitriol [PMID 15951333]; cortisol [PMID 2539393]; dexamethasone [PMID 2539393, 11792629, 16857225, 16997883, 21398497, 23354098]; fulvestrant [PMID 31601247]; hydrogen peroxide [PMID 18951874]; leflunomide [PMID 28988120]; malathion [PMID 37047231].
SFTPB is affected by manganese(II) chloride [PMID 17175027]; methotrexate [PMID 17400583]; methylmercury compound [PMID 20153410]; naphthoquinone [PMID 23811387]; nitrofen [PMID 10830305, 11051153, 11057544, 11076806, 11588001, 12194114 and 4 more]; paraquat [PMID 17174135]; permethrin [PMID 37047231]; progesterone [PMID 21398497]; silicon dioxide [PMID 35689653]; terbutaline [PMID 2539393]; theophylline [PMID 18951874]; thiram [PMID 16857225]; titanium dioxide [PMID 32224134].
SFTPB is in a complex with RORA.